Organism: Corynebacterium jeikeium K411
EC: 6.3.1.13
Specific function: Catalyzes the ATP-dependent condensation of GlcN-Ins and L-cysteine to form L-Cys-GlcN-Ins.
Domains: tRNA-synt_1e (PF01406)

Associated metabolites
Cysteinyl

Gene Ontology
Biological process: mycothiol biosynthetic process
Molecular function: cysteine-glucosaminylinositol ligase activity; zinc ion binding; ATP binding

References
PMID 15968079

Protein: L-cysteine:1D-myo-inositol 2-amino-2-deoxy-alpha-D-glucopyranoside ligase 2 (gene MSHC2, UniProt Q4JVN7, HMDBP12814); also called L-Cys:GlcN-Ins ligase 2, Mycothiol ligase 2, MSH ligase 2